BLOC1S4 (cappuccino homolog (mouse))
Signalling relations curated in SPIKE. Organism: Homo sapiens.

- Interacts with: SNAPIN (Y2H) [PMID 17145710]; BLOC1S2 (Y2H) [PMID 17145710]; BLOC1S6 (Y2H) [PMID 17145710]